Organism: Mus musculus

Receptors in cell-cell communication lists:
Cckar (Cholecystokinin receptor type A): listed by Cain 2020, Yuzwa 2016
Cckbr (Gastrin/cholecystokinin type B receptor): listed by Cain 2020, Yuzwa 2016

Ligand: Ripk2
Protein name: Receptor-interacting serine/threonine-protein kinase 2